Arginine and Proline Metabolism in Leuconostoc mesenteroides subsp. mesenteroides ATCC 8293
Subsystem of Koduru2022 - Leuconostoc mesenteroides subsp. mesenteroides ATCC 8293 (BioModels MODEL2311240001), a genome-scale metabolic model of Leuconostoc mesenteroides subsp. mesenteroides ATCC 8293. It holds 4 reactions and 6 genes.

1. pyrroline-5-carboxylate reductase, EC 1.5.1.2
   1-Pyrroline-5-carboxylate + 2 H+ + NADPH -> NADP+ + L-Proline  (cytoplasm)
   Genes: proC

2. acetylornithine deacetylase, EC 3.5.1.16
   N2-Acetyl-L-ornithine + H2O -> Acetate + L-Ornithine  (cytoplasm)
   Genes: LEUM_RS02090 or LEUM_RS04790 or LEUM_RS05630

3. ornithine carbamoyltransferase, EC 2.1.3.3
   Carbamoyl phosphate + L-Ornithine <-> L-Citrulline + H+ + Phosphate  (cytoplasm)
   Genes: argF

4. L ornithine carboxy lyase putrescine forming, EC 4.1.1.17
   H+ + L-Ornithine -> CO2 + Putrescine  (cytoplasm)
   Genes: lysA